Text mining of the figure suggests these Homo sapiens genes: LAP, SMAD2, SMAD3, SMAD4
Text mining of the figure suggests these Mus musculus genes: Smad2, Smad3, Smad4

Caption: Canonical TGF-β signaling; Smad-dependent pathway downstream of TGF-β receptors.
Paper: Balancing acts: the role of TGF-β in the mucosal immune system. Joanne E. Konkel, et al. Trends Mol Med. ;17(11):668-676. PMC3205325, F2
Pathway figure: Canonical TGFB signaling; Smad-dependent pathway downstream of TGFB receptors
